TRIM56 activation of NK-kappa-B signaling via MAP3K7 (Human)
GO-CAM causal activity model. Organism: Homo sapiens.

Steps, upstream to downstream:
1. ubiquitin protein ligase activity, enabled by TRIM56 [direct assay: PMID 35952808]
   input: MAP3K7 [PMID 35952808]
   occurs in: cytoplasm [GO_REF:0000024]
   part of: positive regulation of non-canonical NF-kappaB signal transduction [PMID 35952808]
   directly positively regulates (+) step 2 (MAP3K7 linear polyubiquitin binding)

2. linear polyubiquitin binding, enabled by MAP3K7 [direct assay: PMID 35952808]
   occurs in: cytoplasm [PMID 34871740]
   part of: canonical NF-kappaB signal transduction [PMID 35952808]
   directly positively regulates (+) step 3 (CHUK protein kinase activity) [direct assay: PMID 35952808]

3. protein kinase activity, enabled by CHUK [direct assay: PMID 20434986]
   occurs in: cytoplasm [PMID 30341167]
   part of: canonical NF-kappaB signal transduction [PMID 9244310]

Gene products: CHUK, MAP3K7, TRIM56